# AOS, allene oxide synthase (Arabidopsis thaliana)

Lipid-related gene in the LIPID MAPS Proteome Database (LMP009817). Gene ID 834273. UniProt Q96242.

Synonyms: allene oxide synthase; AOS; CYP74A; CYTOCHROME P450 74A; DDE2; DELAYED DEHISCENCE 2
Alternate names: allene oxide synthase
EC Number: 4.2.1.92
Catalytic Activity: (9Z,11E,15Z)-(13S)-hydroperoxyoctadeca- 9,11,15-trienoate = (9Z,15Z)-(13S)-12,13-epoxyoctadeca-9,11,15- trienoate + H(2)O.
Cofactor: Name=heme; Xref=ChEBI:CHEBI:30413; Evidence={ECO:0000250};
Pathway: Lipid metabolism; oxylipin biosynthesis.
Similarity: Belongs to the cytochrome P450 family. {ECO:0000305}.
Subcellular Location: Plastid, chloroplast, plastoglobule {ECO:0000269 PubMed:12766230, ECO:0000269 PubMed:16414959, ECO:0000269 PubMed:16461379}.
KEGG pathways: Jasmonic acid biosynthesis; Metabolic pathways; alpha-Linolenic acid metabolism
GO function: allene oxide synthase activity (IDA); heme binding (IEA); iron ion binding (IEA); oxidoreductase activity, acting on paired donors, with incorporation or reduction of molecular oxygen (IEA); oxygen binding (ISS)
GO process: defense response (TAS); epoxygenase P450 pathway (ISS); jasmonic acid biosynthetic process (IDA); athwayPoxylipin biosynthetic process (IEA); oxylipin metabolic process (IDA); response to fungus (IEP); response to jasmonic acid (IMP); response to wounding (IMP)
GO component: chloroplast (IDA); chloroplast envelope (IDA); chloroplast thylakoid (IDA); chloroplast thylakoid membrane (IDA); membrane (IDA); mitochondrion (IDA); plastoglobule (IDA); thylakoid (IDA); Fhydroperoxide dehydratase activity (IEA)
Domains: Cytochrome P450